References for The Putative SdpAB Peptide Antibiotic-like Killing Factor Exporter (SdpAB) Family (TC 9.A.31)
============================================================

Ellermeier, C.D., E.C. Hobbs, J.E. Gonzalez-Pastor, and R. Losick. (2006). A three-protein signaling pathway governing immunity to a bacterial cannibalism toxin. Cell 124: 549-559.
Kobayashi, K. and Y. Ikemoto. (2019). Biofilm-associated toxin and extracellular protease cooperatively suppress competitors in Bacillus subtilis biofilms. PLoS Genet 15: e1008232.
Pérez Morales, T.G., T.D. Ho, W.T. Liu, P.C. Dorrestein, and C.D. Ellermeier. (2013). Production of the cannibalism toxin SDP is a multistep process that requires SdpA and SdpB. J. Bacteriol. 195: 3244-3251.